Candidate Homo sapiens genes, from OCR of the figure and alias matching: TET2, H1-0, H1-1, H1-2, H1-3, H1-4, H1-5, H1-6, H1-7, H1-8, H1-10, H2AB1, H2AJ, H2AZ2, H2AX, MACROH2A1, MACROH2A2, H2AZ1, H2AC1, H2AC6, H2AC7, H2AC12, H2AC14, H2AC21, H2AC20, H2AC25, H2BC1, H2BC3, H2BC5, H2BC9, H2BC11, H2BC12, H2BC13, H2BC14, H2BC15, H2BC17, H2BC18, H2BC19P, H2BC20P, H2BC21, H2BC26, H2BC12L, H2BW2, H2BW1, H3-4, H3-5, H4C7, FH, IDH1, IDH2, SARDH, SDHB, SORD, SDS, HIF1A, EPAS1, HIF3A, ARNT, ARNT2, BMAL1

Caption: A. SDH and FH can genetically behave as tumor suppressors in specific cancers. The accumulation of succinate or fumarate that arises owing to inactivating mutations in SDH or FH potentiates aberrant stabilization of HIF1 through competitive inhibition of PHDs. IDH mutants arise in a fraction of gliomas, acute myeloid leukemias, and chondrosarcomas. These mutants acquire a neomorphic enzymatic activity that enables the conversion of αKG to 2HG, which can impair normal epigenetic regulation through competitive inhibition of various αKG-dependent dioxygenases, including TET2 DNA hydroxylases and JmjC histone demethylases. Recent evidence suggests that 2HG can also promote HIF1 degradation, and that both succinate and fumarate accumulation may also inhibit various αKG-dependent dioxygenases. Further investigation into the pathophysiological role of 2HG may reveal a context-dependence to its functional role.SDH – succinate dehydrogenase. FH – fumarate hydratase. HIF – hypoxia-inducible factor. PHD – prolyl hydroxylase. αKG – α – ketoglutarate. 2HG – 2-hydroxyglutarate.B. PHGDH is elevated in a fraction of malignant breast and melanoma cells. This elevation promotes flux of glucose into the serine biosynthesis pathway. Suppression of PHGDH in those cell lines that had elevated expression of the enzyme caused a strong decrease in cell proliferation and serine synthesis. Moreover, it was revealed that the serine pathway was responsible for nearly 50% of the net conversion of glutamate to αKG for glutamine-driven anaplerosis in these PHGDH-overexpressing cells. GLDC is overexpressed in the TIC population of NSCLC cells. Suppression of GLDC effectively reduced proliferation in the TICs. Among the alterations driven by enhanced GLDC expression in these cells was an increase in pyrimidine biosynthesis, which made these cells particularly sensitive to treatment with low doses of the antimetabolite methotrexate.PHGDH – 3-phosphoglycerate dehydrogenase. GLDC – glycine decarboxylase. NSCLC – non-small cell lung cancer. TIC – tumor-initiating cell.
Paper: Cancer Cell Metabolism: One Hallmark, Many Faces. Jason R. Cantor, et al. Cancer Discov. ;2(10):881-898. PMC3491070, F4a
Pathway figure: Cancer Cell Metabolism: One Hallmark, Many Faces
